Zfas1 (MGI:MGI:1916199)
GO-CAM causal activity model. Organism: Mus musculus.

Annotated activities:
- Zfas1 has molecular function inhibitor activity; causally upstream of or within negative regulation of ATPase-coupled calcium transmembrane transporter activity (input Atp2a2) [PMID 29475982]
- Zfas1 acts causally upstream of or within positive regulation of cardiac muscle cell apoptotic process [PMID 31819041]
- Zfas1 acts causally upstream of or within negative regulation of calcium ion transmembrane transport (input Atp2a2) [PMID 29475982, PMID 31819041]
- Zfas1 acts causally upstream of or within negative regulation of calcium-dependent ATPase activity (occurs in cardiac muscle cell; input Atp2a2) [PMID 31819041]
- Zfas1 acts causally upstream of or within regulation of hypoxia-induced intrinsic apoptotic signaling pathway [PMID 31819041]
- Zfas1 acts causally upstream of or within cardiac muscle contraction [PMID 29475982]
- Zfas1 has transmembrane transporter binding; input Atp2a2 [PMID 29475982]
Other statements:
- Zfas1 (located in cytoplasm (part of cardiac muscle cell)) [PMID 29475982]
- Zfas1 (located in nucleus (part of cardiac muscle cell)) [PMID 29475982]
- Zfas1 (located in sarcoplasmic reticulum) [PMID 29475982]